7-hydroxymitragynine
Homo sapiens, Comparative Toxicogenomics Database, MeSH C482678

7-hydroxymitragynine binds to protein:
- OPRK1 (PMID 27192616)

7-hydroxymitragynine results in increased activity of protein:
- OPRM1 (PMID 32734307)

Interactions in context:
- 7-hydroxymitragynine affects the reaction [Enkephalin, D-Penicillamine (2,5)- binds to and results in increased activity of OPRD1 protein] (PMID 27192616)
- 7-hydroxymitragynine inhibits the reaction [3,4-Dichloro-N-methyl-N-(2-(1-pyrrolidinyl)-cyclohexyl)-benzeneacetamide, (trans)-Isomer binds to and results in increased activity of OPRK1 protein] (PMID 27192616)
- 7-hydroxymitragynine affects the reaction [Enkephalin, Ala(2)-MePhe(4)-Gly(5)- binds to and results in increased activity of OPRM1 protein] (PMID 27192616)
- 7-hydroxymitragynine binds to and results in increased activity of OPRM1 protein (PMID 27192616)
